Organism: Homo sapiens

Regulation collected from pathway and interaction resources:
AR (Androgen receptor) regulates transcription of [this gene product] [HTRIdb, PAZAR, ReMap, DoRothEA confidence B; PMID 20610535]
ATF4 (Cyclic AMP-dependent transcription factor ATF-4) induces transcription of [this gene product] [SIGNOR; PMID 33384352]
E2F4 (Transcription factor E2F4) regulates transcription of [this gene product] [HTRIdb; PMID 17531812]

Intercellular roles and location: intracellular

Target: LARS2
Identifier: Q15031
Protein name: Leucine--tRNA ligase, mitochondrial